# Oligoribonuclease, mitochondrial (gene REXO2, UniProt Q9Y3B8, HMDBP08847, locus 11q23.2); also called RNA exonuclease 2 homolog, Small fragment nuclease

Organism: Homo sapiens
EC: 3.1.15.-
Location: Isoform 2:Nucleus
General function: Involved in exonuclease activity
Specific function: 3'-to-5' exoribonuclease specific for small oligoribonucleotides. Active on small (primarily </=5 nucleotides in length) single-stranded RNA and DNA oligomers. May have a role for cellular nucleotide recycling
Domains: Exonuc_X-T (PF00929)

## Associated metabolites
Manganese

## Gene Ontology
Component: cell part; intracellular
Function: exonuclease activity; hydrolase activity, acting on ester bonds; nucleic acid binding; binding; catalytic activity; hydrolase activity; nuclease activity

## References
PMID 15489334, PMID 15592455, PMID 11230166, PMID 18083107, PMID 10810093, PMID 10851236